Curated chemical-gene interactions, Comparative Toxicogenomics Database
Organism: Homo sapiens

The compound results in increased expression of protein:
- AIFM1, BAK1 (PMID 35300571)
- BAX, CASP3 (PMID 33617922)
- NOS2, PTGS2 (PMID 38700421)

The compound results in decreased expression of mRNA:
- ARG1, MRC1 (PMID 38700421)
- PINK1, PRKN (PMID 35300571)

The compound results in decreased expression of protein:
- BCL2 (PMID 33617922)
- MRC1 (PMID 38700421)
- PINK1 (PMID 35300571)

The compound results in increased activity of protein:
- ACHE, CASP3 (PMID 33617922)

The compound results in increased cleavage of protein:
- CASP3 (PMID 35300571)

The compound affects the expression of protein:
- CYCS (PMID 35300571)

The compound results in increased expression of mRNA:
- NOS2 (PMID 38700421)

Interactions in context:
- the compound inhibits the reaction [Colchicine results in increased activity of ACHE protein] (PMID 33617922)
- [amyloid beta-protein (1-40) co-treated with the compound] promotes the reaction [[lead acetate results in increased abundance of Lead] which results in increased expression of AIFM1 protein] (PMID 35300571)
- [amyloid beta-protein (1-40) co-treated with the compound] results in increased expression of AIFM1 protein (PMID 35300571)
- the compound promotes the reaction [[lead acetate results in increased abundance of Lead] which results in increased expression of AIFM1 protein] (PMID 35300571)
- [amyloid beta-protein (1-40) co-treated with the compound] results in decreased expression of ARG1 mRNA (PMID 38700421)
- [Lead co-treated with amyloid beta-protein (1-40) co-treated with the compound] results in decreased expression of ARG1 mRNA (PMID 38700421)
- [Lead co-treated with the compound] results in decreased expression of ARG1 mRNA (PMID 38700421)
- [[amyloid beta-protein (1-40) co-treated with the compound] co-treated with [lead acetate results in increased abundance of Lead]] results in increased expression of BAK1 protein (PMID 35300571)
- [[lead acetate results in increased abundance of Lead] which co-treated with the compound] results in increased expression of BAK1 protein (PMID 35300571)
- dihydroactinidiolide inhibits the reaction [the compound results in increased expression of BAX protein] (PMID 33617922)
- dihydroactinidiolide inhibits the reaction [the compound results in decreased expression of BCL2 protein] (PMID 33617922)
- [[amyloid beta-protein (1-40) co-treated with the compound] co-treated with [lead acetate results in increased abundance of Lead]] results in increased cleavage of CASP3 protein (PMID 35300571)
- dihydroactinidiolide inhibits the reaction [the compound results in increased activity of CASP3 protein] (PMID 33617922)
- dihydroactinidiolide inhibits the reaction [the compound results in increased expression of CASP3 protein] (PMID 33617922)
- [amyloid beta-protein (1-40) co-treated with the compound] affects the expression of CYCS protein (PMID 35300571)
- [[amyloid beta-protein (1-40) co-treated with the compound] co-treated with [lead acetate results in increased abundance of Lead]] affects the expression of CYCS protein (PMID 35300571)
- [[lead acetate results in increased abundance of Lead] which co-treated with the compound] affects the expression of CYCS protein (PMID 35300571)
- [dihydroactinidiolide co-treated with the compound] results in increased expression of HMOX1 mRNA (PMID 33617922)
- [amyloid beta-protein (1-40) co-treated with the compound] results in decreased expression of MRC1 mRNA (PMID 38700421)
- [amyloid beta-protein (1-40) co-treated with the compound] results in decreased expression of MRC1 protein (PMID 38700421)
- [Lead co-treated with amyloid beta-protein (1-40) co-treated with the compound] results in decreased expression of MRC1 mRNA (PMID 38700421)
- [Lead co-treated with amyloid beta-protein (1-40) co-treated with the compound] results in decreased expression of MRC1 protein (PMID 38700421)
- [Lead co-treated with the compound] results in decreased expression of MRC1 mRNA (PMID 38700421)
- [Lead co-treated with the compound] results in decreased expression of MRC1 protein (PMID 38700421)
- [dihydroactinidiolide co-treated with the compound] results in increased expression of NFE2L2 mRNA (PMID 33617922)
- [amyloid beta-protein (1-40) co-treated with the compound] results in increased expression of NOS2 mRNA (PMID 38700421)
- [amyloid beta-protein (1-40) co-treated with the compound] results in increased expression of NOS2 protein (PMID 38700421)
- [Lead co-treated with amyloid beta-protein (1-40) co-treated with the compound] results in increased expression of NOS2 mRNA (PMID 38700421)
- [Lead co-treated with amyloid beta-protein (1-40) co-treated with the compound] results in increased expression of NOS2 protein (PMID 38700421)
- [Lead co-treated with the compound] results in increased expression of NOS2 mRNA (PMID 38700421)
- [Lead co-treated with the compound] results in increased expression of NOS2 protein (PMID 38700421)
- [amyloid beta-protein (1-40) co-treated with the compound] promotes the reaction [[lead acetate results in increased abundance of Lead] which results in decreased expression of PINK1 protein] (PMID 35300571)
- [[the compound co-treated with amyloid beta-protein (1-40)] co-treated with [lead acetate results in increased abundance of Lead]] results in decreased expression of PINK1 mRNA (PMID 35300571)
- [the compound co-treated with amyloid beta-protein (1-40)] results in decreased expression of PINK1 mRNA (PMID 35300571)
- [the compound co-treated with amyloid beta-protein (1-40)] results in decreased expression of PINK1 protein (PMID 35300571)
- [the compound co-treated with [lead acetate results in increased abundance of Lead]] results in decreased expression of PINK1 mRNA (PMID 35300571)
- the compound promotes the reaction [[lead acetate results in increased abundance of Lead] which results in decreased expression of PINK1 protein] (PMID 35300571)
- [amyloid beta-protein (1-40) co-treated with the compound] results in decreased expression of PRKN mRNA (PMID 35300571)
- [[the compound co-treated with amyloid beta-protein (1-40)] co-treated with [lead acetate results in increased abundance of Lead]] results in decreased expression of PRKN protein (PMID 35300571)
- [the compound co-treated with amyloid beta-protein (1-40)] results in decreased expression of PRKN protein (PMID 35300571)
- [[lead acetate results in increased abundance of Lead] co-treated with [amyloid beta-protein (1-40) co-treated with the compound]] results in decreased expression of PRKN mRNA (PMID 35300571)
- [[lead acetate results in increased abundance of Lead] which co-treated with the compound] results in decreased expression of PRKN mRNA (PMID 35300571)
- [[lead acetate results in increased abundance of Lead] which co-treated with the compound] results in decreased expression of PRKN protein (PMID 35300571)
- [amyloid beta-protein (1-40) co-treated with the compound] results in increased expression of PTGS2 mRNA (PMID 38700421)
- [amyloid beta-protein (1-40) co-treated with the compound] results in increased expression of PTGS2 protein (PMID 38700421)
- [Lead co-treated with amyloid beta-protein (1-40) co-treated with the compound] results in increased expression of PTGS2 mRNA (PMID 38700421)
- [Lead co-treated with amyloid beta-protein (1-40) co-treated with the compound] results in increased expression of PTGS2 protein (PMID 38700421)
- [Lead co-treated with the compound] results in increased expression of PTGS2 mRNA (PMID 38700421)
- [Lead co-treated with the compound] results in increased expression of PTGS2 protein (PMID 38700421)

Effects on cell and tissue processes:
- [amyloid beta-protein (1-40) co-treated with the compound] results in decreased cardiolipin binding, in Neurons, Cell Line, Tumor, Mitochondria (PMID 35300571)
- the compound results in decreased cardiolipin binding, in Neurons, Cell Line, Tumor, Mitochondria (PMID 35300571)
- [[lead acetate results in increased abundance of Lead] co-treated with [amyloid beta-protein (1-40) co-treated with the compound]] results in decreased cardiolipin binding, in Neurons, Cell Line, Tumor, Mitochondria (PMID 35300571)
- [[lead acetate results in increased abundance of Lead] which co-treated with the compound] results in decreased cardiolipin binding, in Neurons, Cell Line, Tumor, Mitochondria (PMID 35300571)
- [[the compound co-treated with amyloid beta-protein (1-40)] co-treated with [lead acetate results in increased abundance of Lead]] results in decreased cellular metabolic process, in Neurons, Cell Line, Tumor (PMID 35300571)
- [the compound co-treated with amyloid beta-protein (1-40)] results in decreased cellular metabolic process, in Neurons, Cell Line, Tumor (PMID 35300571)
- the compound results in decreased cellular metabolic process, in Neurons, Cell Line, Tumor (PMID 33617922, 35300571)
- the compound results in decreased cellular metabolic process, in Microglia, Cell Line, Transformed (PMID 38700421)
- dihydroactinidiolide inhibits the reaction [the compound results in decreased cellular metabolic process], in Neurons, Cell Line, Tumor (PMID 33617922)
- [[lead acetate results in increased abundance of Lead] which co-treated with the compound] results in decreased cellular metabolic process, in Neurons, Cell Line, Tumor (PMID 35300571)
- [the compound co-treated with amyloid beta-protein (1-40) co-treated with Lead] results in increased DNA modification, in Microglia, Cell Line, Transformed (PMID 38700421)
- [[the compound co-treated with amyloid beta-protein (1-40) co-treated with Lead] results in increased DNA modification] which results in increased abundance of 8-Hydroxy-2'-Deoxyguanosine, in Microglia, Cell Line, Transformed (PMID 38700421)
- [the compound co-treated with Lead] results in increased DNA modification, in Microglia, Cell Line, Transformed (PMID 38700421)
- [[the compound co-treated with Lead] results in increased DNA modification] which results in increased abundance of 8-Hydroxy-2'-Deoxyguanosine, in Microglia, Cell Line, Transformed (PMID 38700421)
- the compound affects lipid catabolic process, in Neurons, Cell Line, Tumor (PMID 33617922)
- [the compound affects lipid catabolic process] which results in increased abundance of Malondialdehyde, in Neurons, Cell Line, Tumor (PMID 33617922)
- dihydroactinidiolide inhibits the reaction [[the compound affects lipid catabolic process] which results in increased abundance of Malondialdehyde], in Neurons, Cell Line, Tumor (PMID 33617922)
- the compound affects mitochondrial permeability transition pore complex, in Neurons, Cell Line, Tumor, Mitochondria (PMID 35300571)
- [the compound co-treated with amyloid beta-protein (1-40)] affects mitochondrial permeability transition pore complex, in Neurons, Cell Line, Tumor, Mitochondria (PMID 35300571)
- [[the compound co-treated with amyloid beta-protein (1-40)] co-treated with [lead acetate results in increased abundance of Lead]] affects mitochondrial permeability transition pore complex, in Neurons, Cell Line, Tumor, Mitochondria (PMID 35300571)
- [[lead acetate results in increased abundance of Lead] which co-treated with the compound] affects mitochondrial permeability transition pore complex, in Neurons, Cell Line, Tumor, Mitochondria (PMID 35300571)
- [amyloid beta-protein (1-40) co-treated with the compound] results in increased protein oxidation, in Microglia, Cell Line, Transformed (PMID 38700421)
- [the compound co-treated with Lead] results in increased protein oxidation, in Microglia, Cell Line, Transformed (PMID 38700421)
- the compound results in increased protein oxidation, in Neurons, Cell Line, Tumor (PMID 33617922)
- [Lead co-treated with amyloid beta-protein (1-40) co-treated with the compound] results in increased protein oxidation, in Microglia, Cell Line, Transformed (PMID 38700421)
- the compound affects reactive nitrogen species metabolic process, in Neurons, Cell Line, Tumor (PMID 33617922)
- [the compound affects reactive nitrogen species metabolic process] which results in increased abundance of Nitrites, in Neurons, Cell Line, Tumor (PMID 33617922)
- dihydroactinidiolide inhibits the reaction [[the compound affects reactive nitrogen species metabolic process] which results in increased abundance of Nitrites], in Neurons, Cell Line, Tumor (PMID 33617922)
- the compound affects reactive oxygen species metabolic process, in Neurons, Cell Line, Tumor, Intracellular Space (PMID 33617922)
- [the compound affects reactive oxygen species metabolic process] which results in increased abundance of Reactive Oxygen Species, in Neurons, Cell Line, Tumor, Intracellular Space (PMID 33617922)
- [the compound co-treated with amyloid beta-protein (1-40)] affects reactive oxygen species metabolic process, in Neurons, Cell Line, Tumor, Mitochondria (PMID 35300571)
- [[the compound co-treated with amyloid beta-protein (1-40)] affects reactive oxygen species metabolic process] which results in increased abundance of Reactive Oxygen Species, in Neurons, Cell Line, Tumor, Mitochondria (PMID 35300571)
- [[the compound co-treated with amyloid beta-protein (1-40)] co-treated with [lead acetate results in increased abundance of Lead]] affects reactive oxygen species metabolic process, in Neurons, Cell Line, Tumor, Mitochondria (PMID 35300571)
- [[[the compound co-treated with amyloid beta-protein (1-40)] co-treated with [lead acetate results in increased abundance of Lead]] affects reactive oxygen species metabolic process] which results in increased abundance of Reactive Oxygen Species, in Neurons, Cell Line, Tumor, Mitochondria (PMID 35300571)
- [[the compound co-treated with amyloid beta-protein (1-40) co-treated with Lead] results in increased reactive oxygen species metabolic process] which results in increased abundance of Reactive Oxygen Species, in Microglia, Cell Line, Transformed, Intracellular Space (PMID 38700421)
- [[the compound co-treated with amyloid beta-protein (1-40)] results in increased reactive oxygen species metabolic process] which results in increased abundance of Reactive Oxygen Species, in Microglia, Cell Line, Transformed, Intracellular Space (PMID 38700421)
- [[the compound co-treated with Lead] results in increased reactive oxygen species metabolic process] which results in increased abundance of Reactive Oxygen Species, in Microglia, Cell Line, Transformed (PMID 38700421)
- dihydroactinidiolide inhibits the reaction [[the compound affects reactive oxygen species metabolic process] which results in increased abundance of Reactive Oxygen Species], in Neurons, Cell Line, Tumor, Intracellular Space (PMID 33617922)
- [[lead acetate results in increased abundance of Lead] which co-treated with the compound] affects reactive oxygen species metabolic process, in Neurons, Cell Line, Tumor, Mitochondria (PMID 35300571)
- [[[lead acetate results in increased abundance of Lead] which co-treated with the compound] affects reactive oxygen species metabolic process] which results in increased abundance of Reactive Oxygen Species, in Neurons, Cell Line, Tumor, Mitochondria (PMID 35300571)
- [amyloid beta-protein (1-40) co-treated with the compound] affects regulation of mitochondrial membrane potential, in Neurons, Cell Line, Tumor, Mitochondria (PMID 35300571)
- the compound affects regulation of mitochondrial membrane potential, in Neurons, Cell Line, Tumor, Mitochondria (PMID 35300571)
- the compound promotes the reaction [[lead acetate results in increased abundance of Lead] which affects regulation of mitochondrial membrane potential], in Neurons, Cell Line, Tumor, Mitochondria (PMID 35300571)

Compound: amyloid beta-protein (25-35) (MeSH C074636)
